proto-oncogene tyrosine-protein kinase Met
KEGG ortholog K05099
Symbol: MET, HGFR
EC: 2.7.10.1

## Pathways
  EGFR tyrosine kinase inhibitor resistance (map01521)
  MAPK signaling pathway (map04010)
  Ras signaling pathway (map04014)
  Rap1 signaling pathway (map04015)
  Calcium signaling pathway (map04020)
  PI3K-Akt signaling pathway (map04151)
  Axon guidance (map04360)
  Axon regeneration (map04361)
  Focal adhesion (map04510)
  Integrin signaling (map04518)
  Cadherin signaling (map04519)
  Adherens junction (map04520)
  Bacterial invasion of epithelial cells (map05100)
  Epithelial cell signaling in Helicobacter pylori infection (map05120)
  Malaria (map05144)
  Pathways in cancer (map05200)
  Transcriptional misregulation in cancer (map05202)
  Proteoglycans in cancer (map05205)
  MicroRNAs in cancer (map05206)
  Chemical carcinogenesis - reactive oxygen species (map05208)
  Renal cell carcinoma (map05211)
  Melanoma (map05218)
  Non-small cell lung cancer (map05223)
  Hepatocellular carcinoma (map05225)
  Gastric cancer (map05226)
  Central carbon metabolism in cancer (map05230)

## Diseases
  Non-small cell lung cancer (H00014)
  Gastric cancer (H00018)
  Renal cell carcinoma (H00021)
  Cholangiocarcinoma (H00046)
  Hepatocellular carcinoma (H00048)
  Deafness, autosomal recessive (H00605)
  Distal arthrogryposis (H00811)
  Desmoplastic small round cell tumor (H01985)

## Functional classification
  KEGG Orthology (KO) > Brite Hierarchies > Protein families: metabolism > Protein kinases
  Enzymes > 2. Transferases > 2.7  Transferring phosphorus-containing groups > 2.7.10  Protein-tyrosine kinases > 2.7.10.1  receptor protein-tyrosine kinase
  Protein kinases > Receptor tyrosine kinases (RTK) > MET family

## Genes in model organisms
  Homo sapiens (human): MET
  Mus musculus (house mouse): Met
  Caenorhabditis elegans (nematode): svh-2
  Rattus norvegicus (rat): Met
  Danio rerio (zebrafish): met

## References
  Park M et al. Sequence of MET protooncogene cDNA has features characteristic of the tyrosine kinase family of growth-factor receptors. Proc Natl Acad Sci U S A 84:6379-83 (1987) PMID:2819873
